MNXR147382: [acyl-carrier-protein] 4'-pantetheine-phosphohydrolase

Reaction: (R)-4'-phosphopantetheine + [Lipoyl-carrier protein]-L-lysine = Acyl-carrier protein + H2O
Not balanced or not checked.
Compounds:
- (R)-4'-phosphopantetheine (MNXM373; chebi:61723), C11H21N2O7PS, charge -2, SMILES CC(C)(COP(=O)([O-])[O-])[C@@H](O)C(=O)NCCC(=O)NCCS
- [Lipoyl-carrier protein]-L-lysine (MNXM91491; keggC:C16240), H5N*, charge 0, SMILES [H]N([H])[*]([H])([H])[H]
- Acyl-carrier protein (MNXM740694; keggC:C00229), H4S*, charge 0, SMILES [H]S[*]([H])([H])[H]
- H2O (WATER; mnx:WATER), H2O, charge 0, SMILES [H]O[H]
EC numbers: 3.1.4.14 ([acyl-carrier-protein] phosphodiesterase)

The same reaction in each source database:
- KEGG R01623 ([acyl-carrier-protein] 4'-pantetheine-phosphohydrolase): Acyl-carrier protein + H2O <=> Pantetheine 4'-phosphate + Apo-[acyl-carrier protein]
